Rho guanine nucleotide exchange factor 37 (gene ARHGEF37, UniProt A1IGU5, HMDBP11467, locus 5q32)

Organism: Homo sapiens
General function: Involved in protein binding
Specific function: May act as a guanine nucleotide exchange factor (GEF)
Domains: SH3_1 (PF00018), SH3_2 (PF07653), RhoGEF (PF00621), BAR (PF03114)

Associated metabolites:
Guanosine triphosphate; Guanosine diphosphate; Guanosine monophosphate

Gene Ontology:
Component: cell part; intracellular part; cytoplasm; intracellular
Function: gtpase regulator activity; nucleoside-triphosphatase regulator activity; enzyme regulator activity; small gtpase regulator activity; ras guanyl-nucleotide exchange factor activity; rho guanyl-nucleotide exchange factor activity; binding; protein binding
Process: regulation of ras protein signal transduction; regulation of rho protein signal transduction; regulation of small gtpase mediated signal transduction; regulation of signal transduction; regulation of cell communication; regulation of cellular process; regulation of biological process; biological regulation

References:
PMID 14702039